Pathway figure: Reciprocal regulation between brain cancer and neuronal cells in the brain
Paper: Molecular crosstalk between cancer and neurodegenerative diseases. Jiyeon Seo, et al. Cell Mol Life Sci. 2020;77(14):2659-2680. PMC7326806, Fig. 5
Possible Homo sapiens genes, matched automatically to the figure's text: SMAD4, APP, ADAM10, NLGN3, CA1

Caption: Reciprocal regulation between brain cancer and neuronal cells in the brain. Excessive glutamate (Glu) secreted from glioma cells leads to neurodegeneration as well as glioma progression. NMDA receptors (NMDARs) on the metastasized breast cancer cells receive glutamate, and promote breast-to-brain cancer metastasis. Neuroligin-3 (NLGN-3) is cleaved by ADAM10 and released from a postsynaptic neuron. This secreted soluble neuroligin-3 (sNLGN-3) acts as a mitogen for glioma cells, thereby fostering glioma progression through a FAK and PI3K–mTOR signaling pathway. Transforming growth factor β (TGF-β)1-induced anti-apoptotic factor (TIAF1) aggregates, which can form a peritumor capsule, cause neurotoxicity while suppressing tumor progression through the interaction with Smad4, WW domain-containing oxidoreductase (WWOX) and p53. Neurotoxicity can also be caused by the formation of TIAF1-Aβ complex. ADAM10 a disintegrin and metalloproteinase 10, AMPAR AMPA receptor, APP amyloid precursor protein, Cys cystine, FAK focal adhesion kinase, mTOR mammalian target of rapamycin, NRXN neurexin, Smad4 mothers against decapentaplegic homolog 4
